E3 ubiquitin ligase: UHRF2 (ubiquitin like with PHD and ring finger domains 2)
Species: Homo sapiens
Database: UbiBrowser, known E3 ligase substrates
Description: E3 family: Other

Substrates (5):
- CDKN1A (cyclin dependent kinase inhibitor 1A): In addition, UHRF2 degraded p21 through ubiquitination and shortened the half-life of p21; PMID 29923055
- CCNE1 (cyclin E1): PMID 21952639
- CCND1 (cyclin D1): PMID 21952639
- PCNP (PEST proteolytic signal containing nuclear protein): NIRF is a ubiquitin ligase that is capable of ubiquitinating PCNP, a PEST-containing nuclear protein; PMID 14741369
- H3C14 (H3 clustered histone 14): While UHRF1 and UHRF2 diverge in their affinities toward hemi-methylated DNA, we surprisingly show that both hemi-methylated and hemi-hydroxymethylated DNA oligonucleotides stimulate UHRF2 ubiquitin ligase activity toward histone H3 peptide substrates; PMID 29506131
